Relations of Homo sapiens ABCD2 in Comparative Toxicogenomics Database, through Pathway Commons
Pathway Commons computed the links between genes from records about chemicals. Many just mean that two genes share a chemical or a treatment in the cited papers.

ABCD2 has its expression controlled by INS [PMID 28628672]; PPARA [PMID 19710929].
ABCD2 is affected by 2,3,7,8-tetrachlorodibenzodioxine [PMID 20106945, 26159488]; 3-isobutyl-1-methyl-7H-xanthine [PMID 28628672]; 4,4'-sulfonyldiphenol [PMID 27685785]; 8-Br-cAMP [PMID 22079614]; Diallyl sulfide [PMID 36758788]; Docetaxel [PMID 19944135]; S-(1,2-dichlorovinyl)-L-cysteine [PMID 35811015]; aflatoxin B1 [PMID 20106945]; benzo[a]pyrene [PMID 27901495]; bisphenol A [PMID 31601247]; cadmium atom [PMID 35301059]; clothianidin [PMID 31626844]; crocidolite asbestos [PMID 24160326]; cyclosporin A [PMID 20106945]; dexamethasone [PMID 22185406, 25047013, 28628672]; endosulfan [PMID 26159488]; ethylparaben [PMID 37690743]; indometacin [PMID 28628672]; lipopolysaccharide [PMID 35811015]; pirinixic acid [PMID 19710929]; silver molecular entity [PMID 29703973]; valproic acid [PMID 29501571].